# R547
Type: synthetic organic

Targets:
cyclin dependent kinase 1 [CDK1] (inhibitor, inhibition; pKi 8.7; human; PMID 17121911)
cyclin dependent kinase 2 [CDK2] (inhibitor, inhibition; pKi 8.5; human; PMID 17121911)
cyclin dependent kinase 2 [CDK2] (inhibitor, inhibition; pKd 9.3; human; PMID 22037378)
cyclin dependent kinase 4 [CDK4] (inhibitor, inhibition; pKi 9.0; human; PMID 17121911)